Organism: Shewanella sediminis (strain HAW-EB3)

Member: Phosphate acyltransferase, gene plsX (Ssed_2627), UniProt A8FWL1, EC 2.3.1.274
  a fatty acyl-[ACP] + phosphate = an acyl phosphate + holo-[ACP] [RHEA:42292]
  Location: Cytoplasm
  Evidence for the pathway: by sequence model
Member: Glycerol-3-phosphate acyltransferase, gene plsY (Ssed_1077), UniProt A8FS65, EC 2.3.1.275
  an acyl phosphate + sn-glycerol 3-phosphate = a 1-acyl-sn-glycero-3-phosphate + phosphate [RHEA:34075]
  Location: Cell inner membrane; Multi-pass membrane protein
  Evidence for the pathway: by sequence model

Pathway: phospholipid metabolism (lipid metabolism) in Shewanella sediminis (strain HAW-EB3).
